Organism: Xenopus laevis (African clawed frog)

Sub-pathway: phosphatidylethanolamine from ethanolamine
Step 3 of 3: Choline/ethanolaminephosphotransferase 1, gene cept1, UniProt Q7ZYQ3, EC 2.7.8.1, 2.7.8.2, 2.7.8.22
  CDP-ethanolamine + a 1,2-diacyl-sn-glycerol => a 1,2-diacyl-sn-glycero-3-phosphoethanolamine + CMP + H(+) [RHEA:32943]
  CDP-choline + a 1,2-diacyl-sn-glycerol => a 1,2-diacyl-sn-glycero-3-phosphocholine + CMP + H(+) [RHEA:32939]
  1-O-alkyl-2-acyl-sn-glycerol + CDP-choline => a 1-O-alkyl-2-acyl-sn-glycero-3-phosphocholine + CMP + H(+) [RHEA:36179]
  a 1-O-(1Z-alkenyl)-2-acyl-sn-glycerol + CDP-choline => a 1-O-(1Z-alkenyl)-2-acyl-sn-glycero-3-phosphocholine + CMP + H(+) [RHEA:36227]
  1,2-dioctanoyl-sn-glycerol + CDP-choline => 1,2-dioctanoyl-sn-glycero-3-phosphocholine + CMP + H(+) [RHEA:54232]
  1,2-didecanoyl-sn-glycerol + CDP-choline => 1,2-didecanoyl-sn-glycero-3-phosphocholine + CMP + H(+) [RHEA:54236]
  CDP-choline + 1,2-di-(9Z-octadecenoyl)-sn-glycerol => 1,2-di-(9Z-octadecenoyl)-sn-glycero-3-phosphocholine + CMP + H(+) [RHEA:54240]
  1-hexadecanoyl-2-(9Z-octadecenoyl)-sn-glycerol + CDP-choline => 1-hexadecanoyl-2-(9Z-octadecenoyl)-sn-glycero-3-phosphocholine + CMP + H(+) [RHEA:54244]
  CDP-ethanolamine + 1,2-di-(9Z-octadecenoyl)-sn-glycerol => 1,2-di-(9Z-octadecenoyl)-sn-glycero-3-phosphoethanolamine + CMP + H(+) [RHEA:54248]
  1-hexadecanoyl-2-(9Z-octadecenoyl)-sn-glycerol + CDP-ethanolamine => 1-hexadecanoyl-2-(9Z-octadecenoyl)-sn-glycero-3-phosphoethanolamine + CMP + H(+) [RHEA:54252]
  1-hexadecanoyl-2-(4Z,7Z,10Z,13Z,16Z,19Z-docosahexaenoyl)-sn-glycerol + CDP-choline => 1-hexadecanoyl-2-(4Z,7Z,10Z,13Z,16Z,19Z-docosahexaenoyl)-sn-glycero-3-phosphocholine + CMP + H(+) [RHEA:54332]
  1,2-di-(9Z-hexadecenoyl)-sn-glycerol + CDP-choline => 1,2-di-(9Z-hexadecenoyl)-sn-glycero-3-phosphocholine + CMP + H(+) [RHEA:54336]
  1,2-di-(9Z-hexadecenoyl)-sn-glycerol + CDP-ethanolamine => 1,2-di-(9Z-hexadecenoyl)-sn-glycero-3-phosphoethanolamine + CMP + H(+) [RHEA:54340]
  1-O-hexadecyl-2-acetyl-sn-glycerol + CDP-choline => 1-O-hexadecyl-2-acetyl-sn-glycero-3-phosphocholine + CMP + H(+) [RHEA:54348]
  1-O-hexadecyl-2-(5Z,8Z,11Z,14Z-eicosatetraenoyl)-sn-glycerol + CDP-choline => 1-O-hexadecyl-2-(5Z,8Z,11Z,14Z)-eicosatetraenoyl-sn-glycero-3-phosphocholine + CMP + H(+) [RHEA:54352]
  Cofactors: Mg(2+), Mn(2+)
  Location: Endoplasmic reticulum membrane; Multi-pass membrane protein. Nucleus membrane; Multi-pass membrane protein
  Evidence for the pathway: by similarity

Pathway: phosphatidylethanolamine biosynthesis (phospholipid metabolism) in Xenopus laevis (African clawed frog).
